Pathway: glycine biosynthesis
Organism: Streptococcus pyogenes serotype M6 (strain ATCC BAA-946 / MGAS10394)

Class: Amino-acid biosynthesis

Sub-pathway: glycine from L-serine
Step 1 of 1: Serine hydroxymethyltransferase, gene glyA (M6_Spy0863), UniProt Q5XC65, EC 2.1.2.1
  (6R)-5,10-methylene-5,6,7,8-tetrahydrofolate + glycine + H2O = (6S)-5,6,7,8-tetrahydrofolate + L-serine [RHEA:15481]
  Cofactors: pyridoxal 5'-phosphate
  Location: Cytoplasm
  Evidence for the pathway: by sequence model
